MNXR201977: reaction in the MetaNetX namespace

Reaction: S-adenosyl-L-homocysteine + 2'-O-methylguanosine(2553) in 23S rRNA = S-adenosyl-L-methionine + guanosine(2553) in 23S rRNA
Not balanced or not checked.
Compounds:
- S-adenosyl-L-homocysteine (MNXM1102167; chebi:57856), C14H20N6O5S, charge 0, SMILES NC1=NC=NC2=C1N=CN2[C@@H]1O[C@H](CSCC[C@H]([NH3+])C(=O)[O-])[C@@H](O)[C@H]1O
- 2'-O-methylguanosine(2553) in 23S rRNA (MNXM1563383; rheaG:18249)
- S-adenosyl-L-methionine (MNXM1363767; chebi:59789), C15H23N6O5S, charge 1, SMILES C[S+](CC[C@H]([NH3+])C(=O)[O-])C[C@H]1O[C@@H](N2C=NC3=C2N=CN=C3N)[C@H](O)[C@@H]1O
- guanosine(2553) in 23S rRNA (MNXM1563382; rheaG:18248)

The same reaction in each source database:
- Rhea 73759: guanosine(2553) in 23S rRNA + S-adenosyl-L-methionine = 2'-O-methylguanosine(2553) in 23S rRNA + S-adenosyl-L-homocysteine + H(+)
